Ortholog: lipoprotein lipase
KEGG ortholog K01059
Symbol: LPL
EC: 3.1.1.34

[Reactions catalysed]
* Glycerol + Fatty acid <=> Triacylglycerol (R01350)

[Pathways]
* Glycerolipid metabolism (map00561)
* Biosynthesis of secondary metabolites (map01110)
* PPAR signaling pathway (map03320)
* Cholesterol metabolism (map04979)
* Alzheimer disease (map05010)

[Diseases]
* Familial combined hyperlipidemia (H00153)
* Hyperlipoproteinemia, type I (H00154)
* Hyperlipidemia (H01635)
* Primary hyperchylomicronemia (H01784)

[Functional classification]
* KEGG Orthology (KO) > Brite Hierarchies > Protein families: signaling and cellular processes > Exosome
* KEGG Orthology (KO) > Brite Hierarchies > Protein families: signaling and cellular processes > Glycosaminoglycan binding proteins
* KEGG Orthology (KO) > Brite Hierarchies > Protein families: signaling and cellular processes > Glycosylphosphatidylinositol (GPI)-anchored proteins
* Enzymes > 3. Hydrolases > 3.1  Acting on ester bonds > 3.1.1  Carboxylic-ester hydrolases > 3.1.1.34  lipoprotein lipase
* Exosome > Exosomal proteins > Exosomal proteins of microglial cells
* Exosome > Exosomal proteins > Exosomal proteins of breast milk
* Glycosaminoglycan binding proteins > Heparan sulfate / Heparin > Enzymes
* Glycosylphosphatidylinositol (GPI)-anchored proteins > Enzymes

[Genes in model organisms]
* Homo sapiens (human): LPL
* Mus musculus (house mouse): Lpl
* Rattus norvegicus (rat): Lpl

[Cross-references]
* GO: 0004465

[References]
* Wion KL et al. Human lipoprotein lipase complementary DNA sequence. Science 235:1638-41 (1987) PMID:3823907
* Lutz EP et al. Heparin-binding defective lipoprotein lipase is unstable and causes abnormalities in lipid delivery to tissues. J Clin Invest 107:1183-92 (2001) doi:10.1172/JCI11774
* Gin P et al. Normal binding of lipoprotein lipase, chylomicrons, and apo-AV to GPIHBP1 containing a G56R amino acid substitution. Biochim Biophys Acta 1771:1464-8 (2007) doi:10.1016/j.bbalip.2007.10.005
